Tetrahydromonapterin Biosynthesis (PW002043)

Organism: Escherichia coli K-12 MG1655
Source: ECMDB

Proteins:
D-erythro-7,8-dihydroneopterin triphosphate epimerase (folX, b2303, P0AC19); Dihydrofolate reductase folM (folM, b1606, P0AFS3); GTP cyclohydrolase 1 (folE, b2153, P0A6T5)

Metabolites:
7,8-dihydroneopterin 3'-triphosphate; Dihydromonapterin-triphosphate; Formic acid; Guanosine triphosphate; Hydrogen ion; NADP; NADPH; Phosphate; Tetrahydromonapterin; Water

Reactions of these enzymes among the pathway's metabolites:
1. Guanosine triphosphate + Water => Formic acid + Hydrogen Ion + 7,8-dihydroneopterin 3'-triphosphate; enzyme: GTP cyclohydrolase 1 (folE)
2. 7,8-dihydroneopterin 3'-triphosphate <=> Dihydromonapterin-triphosphate; enzyme: D-erythro-7,8-dihydroneopterin triphosphate epimerase (folX)